Gut Bacteria and Neuropsychiatric Disorders
Gut Bacteria and Neuropsychiatric Disorders. Leon M. T. Dicks, et al. Microorganisms. 2021 Dec;9(12):2583. PMC8708963, F1

Mechanisms of bidirectional communication between gut microbiota and the brain. A network of entero-epithelial cells (EECs) along the gut wall mediates the bidirectional communication. In response to various stimuli and external cues, the central nervous system (CNS) modulate EECs via vagal efferents and the hypothalamic pituitary adrenal (HPA) axis. Gut microbiota return signals to the brain through different afferent pathways. Microbial metabolites, cytokine induction and neurotransmitters function via endocrine pathways; vagal afferents form part of the neurocrine pathway. Short chain fatty acids (SCFAs) produced by bacteria in the gut include acetate, lactate, butyrate and propionate. SCFAs modulate the integrity of the blood–brain barrier (BBB). Butyrate induces the expression of tight junction proteins, including claudins and occludins, and is therefore important for maintaining gut epithelial barrier integrity. A disrupted barrier encourages translocation of gut microbiota and their metabolites from the lumen to the circulatory system, resulting in the production of pro-inflammatory cytokines by immune cells, which can lead to changes in cognition and mood. Acetate crosses the BBB and accumulates in the hypothalamus, thereby controlling appetite. The bidirectional flow of information via the gut–brain axis can modify the gut microbiota and modulate behavior, mood and mental health.
